MNXR175228: [protein]-serine epimerase

Reaction: H(+) + D-serine residue = Protein-L-serines
Mass and charge balanced.
EC numbers: 5.1.1.16 (protein-serine epimerase)

The same reaction in each source database:
- ModelSEED rxn18976 ([protein]-serine epimerase; 5.1.1.16-RXN.c; protein-serine epimerase; protein-serine racemase): Protein-L-serines = Protein-D-serines
